Text mining of the figure suggests these Homo sapiens genes: TG, TLR2, TLR4, MYD88, IRAK1, IRF3, TRAF6

Caption: Mechanism of TgHSP70 tolerance in PMs from WT mice. TgHSP70 stimulation leads to TLR2 activation and the pathway of TLR2-MyD88-IRAK4-TRAF6-IKK-mediated phosphorylation of I-κB. These signaling cascades produce NO. Simultaneously, TgHSP70-stimulated TLR4 mediates IFN-β activation that suppresses NF-κB-inducing kinase (NIK) (). Inhibition of these signaling cascades by IFN-β is possibly mediated by SOCS-1 () and limits the production of NO.
Paper: Toll-Like Receptor 4 Mediates Tolerance in Macrophages Stimulated with Toxoplasma gondii-Derived Heat Shock Protein 70 . Hye-Seong Mun, et al. Infect Immun. 2005 Aug;73(8):4634-4642. PMC1201250, F7
Pathway figure: Mechanism of TgHSP70 tolerance in PMs from WT mice
